EC 1.16.1.9: ferric-chelate reductase (NADPH)

Reaction catalysed:
- 2 a Fe(II)-siderophore + NADP(+) + H(+) = 2 a Fe(III)-siderophore + NADPH
Other names: ferric chelate reductase; iron chelate reductase; NADPH:Fe(3+)-EDTA reductase
Comments:
- The enzyme, which is widespread among bacteria, catalyzes the reduction of ferric iron bound to a variety of iron chelators (siderophores), including ferric triscatecholates and ferric dicitrate, resulting in the release of ferrous iron.
- The enzyme from the bacterium Escherichia coli has the highest efficiency with the hydrolyzed ferric enterobactin complex ferric N-(2,3-dihydroxybenzoyl)-L-serine. cf. EC 1.16.1.7 and EC 1.16.1.10.
Class: Oxidoreductases (EC 1.-.-.-) > Oxidizing metal ions (EC 1.16.-.-) > With NAD(+) or NADP(+) as acceptor (EC 1.16.1.-)
Rhea reactions: 2 a Fe(II)-siderophore + NADP(+) + H(+) = 2 a Fe(III)-siderophore + NADPH (RHEA:28795)
Cofactors recorded on its proteins: FAD (12), heme (7)

Swiss-Prot proteins (13 in 6 organisms):
- Aspergillus oryzae (strain ATCC 42149 / RIB 40) (Yellow koji mold): kap2 (Q2U6T7)
- Candida albicans (strain SC5314 / ATCC MYA-2876) (Yeast): CFL1 (Q5A446)
- Escherichia coli (strain K12): yqjH (Q46871)
- Saccharomyces cerevisiae (strain ATCC 204508 / S288c) (Baker's yeast): FRE1 (P32791), FRE2 (P36033), FRE3 (Q08905), FRE4 (P53746), FRE5 (Q08908), FRE6 (Q12473), FRE7 (Q12333)
- Saccharomyces cerevisiae (strain YJM789) (Baker's yeast): FRE7 (A6ZN61)
- Schizosaccharomyces pombe (strain 972 / ATCC 24843) (Fission yeast): frp1 (Q04800), frp2 (O94727)
